# L-serine hydro-lyase (adding homocysteine; L-cystathionine-forming)
KEGG reaction R01290

Equation
L-Serine + L-Homocysteine <=> L-Cystathionine + H2O

Compounds
H2O (C00001, H2O)
L-Serine (C00065, C3H7NO3)
L-Homocysteine (C00155, C4H9NO2S)
L-Cystathionine (C02291, C7H14N2O4S)

Substrate-product pairs
L-Homocysteine / L-Cystathionine (RC00069)
L-Serine / L-Cystathionine (RC00489)

Pathways
Glycine, serine and threonine metabolism (map00260)
Cysteine and methionine metabolism (map00270)
One carbon pool by folate (map00670)
Metabolic pathways (map01100)
Biosynthesis of secondary metabolites (map01110)
Biosynthesis of amino acids (map01230)

Modules
Methionine degradation (M00035)
Cysteine biosynthesis, homocysteine + serine => cysteine (M00338)

Enzymes
cystathionine beta-synthase (EC 4.2.1.22)

Orthologs
cystathionine beta-synthase (CBS, K01697): human CBS; budding yeast CYS4
cysteine synthase / O-phosphoserine sulfhydrylase / cystathionine beta-synthase (cysO, K10150)

Comment
multi-step reaction (hydro-lyase, L-homocysteine-lyase)

Cross-references
RHEA: 10115
